One subsystem of iEK1008, a genome-scale metabolic model of Mycobacterium tuberculosis H37Rv: 2 reactions.

1. BIOMASS__2
   0.2352 1,4-alpha-D-glucan + 0.001681 Acyl phosphatidylinositol mannoside (tuberculosis) + 0.001488 Acyl phosphatidylinositol mannoside di-mannose (tuberculosis) + 0.001335 Acyl phosphatidylinositol mannoside tri-mannose (tuberculosis) + 0.001211 Acyl phosphatidylinositol mannoside tetra-mannose (tuberculosis) + 0.001274 Di-acyl phosphatidylinositol mannoside di-mannose (tuberculosis) + 0.001573 Phosphatidylinositol mannoside tri-mannose (tuberculosis) + 0.001403 Phosphatidylinositol mannoside tetra-mannose (tuberculosis) + 0.001266 Phosphatidylinositol mannoside penta-mannose (tuberculosis) + 0.001154 Phosphatidylinositol mannoside hexa-mannose (tuberculosis) + 0.23018 N-Acetyl-D-glucosamine 1-phosphate + 0.40596 L-Alanine + 0.0347 S-Adenosyl-L-methionine + 0.000731 Arabinan-arabinofuranose-galactofuranosyl(30)-rhamanosyl-N-acetylglucosamyl-undecaprenyl diphosphate (M tb) + 0.015676 Arachidic acid + 0.12042 L-Arginine + 0.047699 L-Asparagine + 0.12031 L-Aspartate + 60 ATP + 0.0295 C78-alpha-mycolate-PP + 0.005859 Cardiolipin (dihexadecanoyl, dimethylstearoyl) + 0.25095 CMP + 0.0132 Coenzyme A + 0.0168 CTP + 0.022 L-Cysteine + 0.003492 DAMP + 0.0102 DATP + 0.0194 DCTP + 0.0194 DGTP + 0.0102 DTTP + 0.0129 Flavin adenine dinucleotide oxidized + 0.0008 Oxidized ferredoxin + 0.0008 Reduced ferredoxin + 0.0008 Fe2+ + 0.0008 Iron (Fe3+) + 0.0222 FMN + 0.0001 GDP-D-mannose + 0.16315 D-Glucose + 0.05812 L-Glutamine + 0.090007 L-Glutamate + 0.33581 Glycine + 0.0184 Glycerol + 0.2352 Glycogen + 0.24365 GMP + 0.0168 GTP + 60 H2O + 0.23515 Hexadecanoate (n-C16:0) + 0.01094 Hexadecenoate (n-C16:1) + 0.0008 Heme A C49H55FeN4O6 + 0.0008 Heme O + 0.058352 Hexacosanoate n C260 + 0.074917 L-Histidine + 0.0064 Hydroxyphthioceranoyl-CoA + 0.087731 L-Isoleucine + 0.20471 L-Leucine + 0.03909 L-Lysine + 0.095065 D-Mannose + 0.00784 Methyl behenic acid + 0.034889 L-Methionine + 0.095802 10-methylstearic acid + 0.0118 Menaquinol 8 + 0.0131 Mycothiol (reduced) + 0.0152 Nicotinamide adenine dinucleotide + 0.0136 Nicotinamide adenine dinucleotide phosphate + 0.034837 Octadecanoate (n-C18:0) + 0.009849 Octadecenoate (n-C18:1) + 0.006798 1,2-sn-glycerol 3-phosphate + 0.00724 1,2-dihexadecanoyl-sn-glycerol 3-phosphate + 0.006407 1,2-sn-glycerol 3-phosphate + 0.001251 Penta-acyl trehalose + 0.004061 Phosphatidylethanolamine (dihexadecanoyl, n-C16:0) + 0.01885 Peptidoglycan subunit (for Mycobacterium tuberculosis) + 0.01885 Peptidoglycan subunit (for Mycobacterium tuberculosis) + 0.00613 Phosphatidylglycerol (hexadecanoyl, methylstearoyl) + 0.006487 Phosphatidylglycerol (dihexadecanoyl, n-C16:0) + 0.00581 Phosphatidylglycerol (dimethylstearoyl, C19:0) + 0.006453 Phenol palmitic acid + 0.048102 L-Phenylalanine + 0.13803 L-Proline + 0.021723 D-Ribose + 0.2326 L-Serine + 0.0008 Siroheme + 0.001176 Tetra-acyl trehalose + 0.0008 5,6,7,8-Tetrahydrofolate + 0.0008 Thiamine diphosphate + 0.13571 L-Threonine + 0.001106 Tetramycolyl hexaarabinoside (tdm1 + tdm2 +tre) (Mtb) + 0.0011 Tetramycolyl hexaarabinoside (tdm1 + tdm3 + tre) (Mtb) + 0.001104 Tetramycolyl hexaarabinoside (tdm1 + tdm4 + tre) (Mtb) + 0.001097 Tetramycolyl hexaarabinoside (tdm2 + tdm3 + tre) (Mtb) + 0.006491 Alpha,alpha'-Trehalose 6-phosphate + 0.00797 Trehalose + 0.006474 Trehalose 2 sulfate + 0.020124 L-Tryptophan + 0.012193 Tetradecanoate (n-C14:0) + 0.031756 L-Tyrosine + 0.001008 Undecaprenyl-diphospho-N-acetylmuramoyl-(N-acetylglucosamine)-L-alanyl-D-glutamyl-L-lysyl-D-alanyl-D-alanine + 0.001008 Undecaprenyl-diphospho-N-acetylmuramoyl-(N-acetylglucosamine)-L-alanyl-gamma-D-glutamyl-L-lysyl-D-alanyl-D-alanine + 0.000986 Undecaprenyl-diphospho-N-acetylmuramoyl-(N-acetylglucosamine)-L-ala-D-glu-meso-2,6-diaminopimeloyl-D-ala-D-ala + 0.002793 UDP-N-acetylmuramate + 0.000977 Undecaprenyl-diphospho-N-glycolylmuramoyl-(N-acetylglucosamine)-L-ala-D-glu-meso-2,6-diaminopimeloyl-D-ala-D-ala + 0.0088 UTP + 0.20583 L-Valine → 60 ADP + 60 H+ + 60 Phosphate  (cytosol)

2. ATP maintenance requirement, EC 3.6.1.5, 3.6.3.34, 3.6.3.20, 3.6.3.53, 3.6.3.8, 3.6.3.32, 3.6.4.12, 3.6.3.48, 3.6.3.40, 3.6.3.9, 3.6.3.23, 3.6.3.22, 3.6.3.54, 3.6.3.1, 3.6.1.8, 3.6.3.29, 3.6.3.17, 3.6.3.50, 3.6.3.39, 3.6.3.19, 3.6.3.4, 3.6.3.35, 3.6.3.16, 3.6.4.4, 3.6.3.37, 3.6.4.8, 3.6.3.31, 3.6.3.6, 3.6.4.5, 3.6.3.52, 3.6.3.2, 3.6.3.14, 3.6.3.51, 3.6.3.25, 3.6.3.38, 3.6.3.33, 3.6.3.43, 3.6.4.10, 3.6.4.13, 3.6.3.3, 3.6.3.10, 3.6.3.24, 3.6.3.44, 3.6.3.15, 3.6.3.5, 3.6.1.3, 3.6.1.15, 3.6.4.2, 3.6.4.3, 3.6.3.42, 3.6.3.11, 3.6.3.28, 3.6.3.30, 3.6.4.1, 3.6.4.11, 3.6.3.47, 3.6.4.6, 3.6.3.36, 3.6.3.21, 3.6.3.12, 3.6.3.18, 3.6.3.26, 3.6.3.27, 3.6.3.7, 3.6.4.9, 3.6.4.7, 3.6.3.46, 3.6.3.41, 3.6.3.49
   ATP + H2O → ADP + H+ + Phosphate  (cytosol)

Subsystem: Biomass and maintenance functions